MNXR164492: reaction in the MetaNetX namespace

Reaction: 3-(1H-indol-3-yl)propanoate cation radical + H2O = hydroxyl + indole-3-propanoate
Mass and charge balanced.

The same reaction in each source database:
- MetaCyc RXN-19899: 3-(1H-indol-3-yl)propanoate + hydroxyl radical => 3-(1H-indol-3-yl)propanoate cation radical + H2O
